Relations of Homo sapiens HMGN2P3 in Comparative Toxicogenomics Database, through Pathway Commons
Gene-to-gene relations here were derived automatically, often by joining two papers through a shared chemical. They need not mean that one gene acts on the other.

HMGN2P3 has its expression controlled by NAT10 [PMID 35877022].